Complex: NUP214-ABL1(fusion kinase)-NUP155 complex
Species: Homo sapiens
Database: CORUM
Description: The oncogenic NUP214-ABL1 fusion kinase is a constitutively active protein tyrosine kinase that is found in 6% of patients with T-cell acute lymphoblastic leukemia and that promotes proliferation and survival of T-lymphoblasts. The kinase activation of NUP214-ABL1 depends on its localization at the nuclear pore complex. Three NUP214-ABL1-interacting proteins, MAD2L1, NUP155, and SMC4, are strictly required for the proliferation and survival of NUP214-ABL1-positive T-cell acute lymphoblastic leukemia cells (PMID: 23872305). The constitutively active NUP214-ABL1 fusion kinase consists of the N-terminal region of the nuclear pore complex protein NUP214 and of the same C-terminal part of ABL1 as in BCR-ABL1. At the time of annotation no unambiguous Uniprot ID could be found for the fusion protein. Both Uniprot IDs, ABL1 and NUP214, were therefore used for annotation of the complexes.
Functions: protein tyrosine kinase activity; nuclear pore; T cell proliferation; protein tyrosine kinase binding
Disease: The NUP214-ABL1 fusion protein is involved in T-cell acute lymphoblastic leukemia (T-ALL) (PMID: 23872305).
Drugs: The oncogenic NUP214-ABL1 fusion kinase is sensitive to imatinib and proliferation of cell lines expressing NUP214-ABL1 is inhibited by imatinib. The multi-kinase inhibitors dasatinib and bosutinib inhibit both ABL and SRC kinases and are used for the treatment of imatinib-resistant and -sensitive BCR-ABL-positive malignancies. NUP214-ABL1 activity is inhibited by dasatinib in in vitro kinase assays, proliferation of NUP214-ABL1-positive cells is inhibited by dasatinib and dasatinib inhibits NUP214-ABL1-positive leukemogenesis in mouse xenografts and primary NUP214-ABL1-positive T-ALL lymphoblasts (PMID: 23872305).
Cell line: ALL-SIL cell line, K-562 cell line, KE-37 cell line, HEK293T cells
Purification: coimmunoprecipitation; fluorescence technology; Identification by mass spectrometry; ha tag
Reference: PMID 23872305

Subunits (3):
- ABL1 (ABL proto-oncogene 1, non-receptor tyrosine kinase): Tyrosine-protein kinase ABL1
- NUP214 (nucleoporin 214): Nuclear pore complex protein Nup214
- NUP155 (nucleoporin 155): Nuclear pore complex protein Nup155
